Pathway: riboflavin biosynthesis
Organism: Ruminiclostridium cellulolyticum (strain ATCC 35319 / DSM 5812 / JCM 6584 / H10) (Clostridium cellulolyticum)

Class: Cofactor biosynthesis

Sub-pathway: riboflavin from 2-hydroxy-3-oxobutyl phosphate and 5-amino-6-(D-ribitylamino)uracil
Step 1 of 2: 6,7-dimethyl-8-ribityllumazine synthase, gene ribH (Ccel_2003), UniProt B8I3K7, EC 2.5.1.78
  (2S)-2-hydroxy-3-oxobutyl phosphate + 5-amino-6-(D-ribitylamino)uracil = 6,7-dimethyl-8-(1-D-ribityl)lumazine + phosphate + 2 H2O + H(+) [RHEA:26152]
  Function: Catalyzes the formation of 6,7-dimethyl-8-ribityllumazine by condensation of 5-amino-6-(D-ribitylamino)uracil with 3,4-dihydroxy-2-butanone 4-phosphate. This is the penultimate step in the biosynthesis of riboflavin.
  Evidence for the pathway: by sequence model
